Relations of Homo sapiens LRRC37A7P in Comparative Toxicogenomics Database, through Pathway Commons

LRRC37A7P is affected by N-Nitrosopyrrolidine [PMID 32234424]; benzo[a]pyrene [PMID 32234424].